Pathway: Macrophage polarization
Organism: Homo sapiens
SIGNOR pathway: SIGNOR-M1M2View

Macrophages constitute a very heterogeneous population of phagocytic cells, involved in immune-related and non-immune related processes and therefore, depending upon their immediate environment, can have very distinct phenotypes. One of the most popular classification divides activated macrophages into 2 categories: M1, known as "pro-inflammatory" and M2, known as "anti-inflammatory" macrophages. M1s are induced by IFNg, microbial stimuli (such as PAMPs), or cytokines, while M2s are induced by IL4, Il10 and IL13.

Causal relations, from stimulus to outcome:
IL13 (Interleukin-13) up-regulates the activity of IL4R by binding.
  Evidence (PMID 19880493; Homo sapiens): IL-4 and IL-13 have overlapping but distinct effects on MFs, dependent on a common IL-4R, with profound changes in the expression of a range of cellular proteins and functions broadly implicated in the regulation of inflammation and repair.

IL13 up-regulates IL4R by binding.
  Evidence (PMID 12704343; Homo sapiens): Both il-4 and il-13 use the IL-4R Chain as a component of their receptors.

PAMPs (stimulus) up-regulates the activity of TLR4 (indirect).
  Evidence (PMID 19946286; Homo sapiens, macrophage): The lipopolysaccharide (LPS) of Gram negative bacteria is a wellknown inducer of the innate immune response1. Toll-like receptor (TLR) 4 and myeloid differentiation factor 2 (MD-2) form a heterodimer that recognizes a common pattern in structurally diverse LPS molecules.

TLR4 (Toll-like receptor 4) up-regulates the activity of TLR4 by binding.
  Evidence (PMID 22664090; Mus musculus): To initiate the innate immune response, Toll-like receptors (TLRs) associate with cytoplasmic adaptor proteins through TIR (Toll/interleukin-1 receptor) domain interactions. The four principal signaling adaptor proteins include MyD88, MAL, TRIF and TRAM, and the fifth protein SARM, involved in negative regulation of TLR pathways, is usually considered a part of the TIR domain-containing adaptor protein group

TLR4 up-regulates TLR4 by binding.
  Evidence (PMID 24352680; Homo sapiens): Upon activation, tlrs hetero- or homodimerize inducing the recruitment of adaptor proteins via the cytoplasmic tir domain

TLR4 up-regulates TICAM2 by binding.
  Evidence (PMID 18221795; Homo sapiens): Mappit analysis of early toll-like receptor signalling events.

TLR4 up-regulates the activity of TICAM1 by binding.
  Evidence (PMID 22664090; Mus musculus): To initiate the innate immune response, Toll-like receptors (TLRs) associate with cytoplasmic adaptor proteins through TIR (Toll/interleukin-1 receptor) domain interactions. The four principal signaling adaptor proteins include MyD88, MAL, TRIF and TRAM, and the fifth protein SARM, involved in negative regulation of TLR pathways, is usually considered a part of the TIR domain-containing adaptor protein group

TLR4 up-regulates the activity of NfKb-p65/p50 (complex) (indirect).
  Evidence (PMID 7635431; Homo sapiens, macrophage): The activation of NF-kB is triggered by different stimuli, eg., lipopolysaccharides (LPSs), muramyl peptides, viruses,e inflammatory cytokines tumor necrosis factor-alpha(TNF-a) and interleukin (IL)-1b, irradiation, and reactive xygen intermediates (H2O2).

IL4R (Interleukin-4 receptor subunit alpha) up-regulates the activity of JAK2 by phosphorylation.
  Evidence (PMID 18852293; Homo sapiens, macrophage): Downstream intracellular signaling from the IL-4IL-4Rc complex involves activation of the Jak1 and Jak3 kinases, phosphorylation of the Stat6 transcription factor, and activation of the insulin receptor substrate (IRS)-2 and Dok2-signaling intermediates. IL-13 initially binds to IL-13R1 with intermediate affinity, and then heterodimerizes with IL-4R. The IL-13IL-13R1IL-4R complex activates the Tyk2, Jak2, and Jak1 kinases and Stat6.

JAK2 (Tyrosine-protein kinase JAK2) up-regulates JAK2 by phosphorylation at Tyr868 (GSVEMCRyDPLQDNT), Tyr221 (IRAKIQDyHILTRKR), Tyr966 (QICKGMEyLGTKRYI).
  Evidence (PMID 20304997; Homo sapiens, HEK-293 cell): Tyrosines 868, 966, and 972 in the kinase domain of jak2 are autophosphorylated and required for maximal jak2 kinase activity
  Evidence (PMID 15143187; Homo sapiens, HEK-293 cell): Autophosphorylation of jak2 on tyrosines 221 and 570 regulates its activity with phosphorylation of tyrosine 221 increasing kinase activity

JAK2 up-regulates the activity of JAK2 by phosphorylation at Tyr221 (IRAKIQDyHILTRKR), Tyr637 (KFGSLDTyLKKNKNC), Tyr1007 (VLPQDKEyYKVKEPG), Tyr201 (DQTPLAIyNSISYKT), Tyr813 (NSLFTPDyELLTEND), Tyr972 (EYLGTKRyIHRDLAT).
  Evidence (PMID 15143187; Homo sapiens, HEK-293 cell): JAK2 is autophosphorylated on tyrosines 221 and 1007. tyrosines 221 and 570 in JAK2 may serve as regulatory sites in JAK2, with phosphorylation of tyrosine 221 increasing kinase activity and phosphorylation of tyrosine 570 decreasing kinase activity
  Evidence (PMID 19364823; Homo sapiens, HEK-293 cell; 16705160:The effect of Ser523 on Jak2 function was independent of Tyr570-mediated inhibition.): Analysis of in vitro autophosphorylated jak2while cytokine receptor stimulation mediates the phosphorylation of both tyr317 and tyr637, these residues oppositely regulate jak2-dependent signaling: the mutation of tyr317 enhances jak2 function, suggesting a role for the phosphorylation of tyr317 in the inhibition of jak2. Conversely, mutation of tyr637 reduces jak2 signaling, suggesting a role for the phosphorylation of this residue in the activation of jak2.
  Evidence (PMID 9111318; in vitro): Multiple autophosphorylation sites on Jak2, including Y1007 and Y1008. Activation of Jak2 catalytic activity requires phosphorylation of Y1007 in the kinase activation loop.
  Evidence (PMID 17027227; Chlorocebus aethiops, COS-7 cell): Site of Jak2 tyrosine autophosphorylation; namely, tyrosine 201. Jak2 tyrosine residue 201 was the principal mediator of SHP-2 binding as conversion of this tyrosine residue to phenylalanine abolished this interaction
  Evidence (PMID 15121872; Homo sapiens, HEK-293 cell; 16705160:The effect of Ser523 on Jak2 function was independent of Tyr570-mediated inhibition.): Tyrosine 813 is a site of jak2 autophosphorylation critical for activation of jak2 by sh2-b betawe show that phosphorylation of tyrosine 813 is required for the sh2 domain-containing adapter protein sh2-b beta to bind jak2 and to enhance the activity of jak2 and stat5b.
  Evidence (PMID 20304997; Homo sapiens, HEK-293 cell): Tyrosines 868, 966, and 972 in the kinase domain of jak2 are autophosphorylated and required for maximal jak2 kinase activity

JAK2 down-regulates the activity of JAK2 by phosphorylation at Tyr570 (VRREVGDyGQLHETE), Ser523 (GVSDVPTsPTLQRPT).
  Evidence (PMID 15143187; Homo sapiens, HEK-293 cell): JAK2 is autophosphorylated on tyrosines 221 and 1007. tyrosines 221 and 570 in JAK2 may serve as regulatory sites in JAK2, with phosphorylation of tyrosine 221 increasing kinase activity and phosphorylation of tyrosine 570 decreasing kinase activity
  Evidence (PMID 21841788; Homo sapiens): The jak2 jh2 domain functions as a negative regulator and is presumed to be a catalytically inactive pseudokinase, but the mechanism(s) for its inhibition of jak2 remains unknown. Here we show that jh2 is a dual-specificity protein kinase that phosphorylates two negative regulatory sites in jak2: ser523 and tyr570.

JAK2 acts, with unknown effect, on JAK2 by phosphorylation at Tyr1007 (VLPQDKEyYKVKEPG).
  Evidence (PMID 9111318; in vitro): Within the Jak2 kinase domain, there is a region that has considerable sequence homology to the regulatory region of the insulin receptor and contains two tyrosines, Y1007 and Y1008, that are potential regulatory sites. Y1007 and Y1008 are sites of trans- or autophosphorylation in vivo and in in vitro kinase reactions. Mutation of Y1007, or both Y1007 and Y1008, to phenylalanine essentially eliminated kinase activity, whereas mutation of Y1008 to phenylalanine had no detectable effect on kinase activity

JAK2 down-regulates JAK2 by phosphorylation at Tyr317 (TEQDLQLyCDFPNII).
  Evidence (PMID 19364823; Homo sapiens, HEK-293 cell; 16705160:the phosphorylation of Jak2 on Ser523 inhibits Jak2 activity and represents a novel mechanism for the regulation of Jak2-dependent cytokine signaling.): Analysis of in vitro autophosphorylated jak2while cytokine receptor stimulation mediates the phosphorylation of both tyr317 and tyr637, these residues oppositely regulate jak2-dependent signaling: the mutation of tyr317 enhances jak2 function, suggesting a role for the phosphorylation of tyr317 in the inhibition of jak2. Conversely, mutation of tyr637 reduces jak2 signaling, suggesting a role for the phosphorylation of this residue in the activation of jak2.

JAK2 up-regulates the activity of STAT6 by phosphorylation.
  Evidence (PMID 9852261; Homo sapiens): Stat6 activation is mediated through jak1 and jak2 tyrosine kinases.
  Evidence (PMID 18852293; Homo sapiens, macrophage): Downstream intracellular signaling from the IL-4IL-4Rc complex involves activation of the Jak1 and Jak3 kinases, phosphorylation of the Stat6 transcription factor, and activation of the insulin receptor substrate (IRS)-2 and Dok2-signaling intermediates. IL-13 initially binds to IL-13R1 with intermediate affinity, and then heterodimerizes with IL-4R. The IL-13IL-13R1IL-4R complex activates the Tyk2, Jak2, and Jak1 kinases and Stat6.

JAK2 up-regulates the activity of STAT3 by phosphorylation at Tyr705 (DPGSAAPyLKTKFIC).
  Evidence (PMID 9575217; Homo sapiens, Hep-G2 cell): Activation of wild type stat3: il-6 treatment causes stat3 recruitment to receptor tyrosine phosphopeptides (gp130) where it is phosphorylated on tyrosine 705 (y) by jak kinase
  Evidence (PMID 9575217; Homo sapiens, Hep-G2 cell): Inactive cytoplasmic STATs are recruited to the activated receptor by docking of the STAT SH2 domain to selected receptor tyrosine phosphopeptides, where they are in turn phosphorylated on a single tyrosine by Jak kinases. Has been identified tyrosine 705 of Stat3 as the likely site of phosphorylation by Jak kinases during signal transduction.

JAK2 up-regulates the activity of IFNGR2/INFGR1 (complex) by phosphorylation.
  Evidence (PMID 23898330; Homo sapiens, macrophage): In the classical model of IFNgamma signaling, dimeric IFNgamma cross-links the IFNGR1 receptor subunit that results in allosteric changes in receptor cytoplasmic domain. This results in movement of JAK2 from receptor subunit IFNGR2 to IFNGR1. The JAKs autophosphorylate and then phosphorylate IFNGR1 cytoplasmic domain. This results in binding, phosphorylation, and dimer formation of STAT1_. The dimeric STAT1_ dissociates from receptor and undergoes nuclear translocation via an intrinsic NLS for specific gene activation

TICAM2 (TIR domain-containing adapter molecule 2) up-regulates the activity of TICAM1 by binding.
  Evidence (PMID 14519765; Homo sapiens, macrophage): Tram binds trif directly and recruits it to tlr4

TICAM1 (TIR domain-containing adapter molecule 1) up-regulates the activity of RIPK1 by binding.
  Evidence (PMID 20404851; Homo sapiens): TRIF also recruits the adaptor RIP1 through the distinct RIP homotypic interaction motif. RIP1 undergoes K63-linked polyubiquitination after stimulation by TLR3 agonists, and this modification is required for NF-_B activation.

NfKb-p65/p50 (complex: NFKB1, RELA) increases the expression of IL4 by transcriptional regulation (indirect).
  Evidence (PMID 15048722; Homo sapiens, T-lymphocyte): We demonstrate that NF-kappa B binds to the IL-4 promoter in vivo upon T cell activation. Inhibition of NF-kappa B nuclear translocation in living cells blocked binding of NF-kappa B to the IL-4 promoter. The data provide first evidence that NF-kappa B is directly involved in IL-4 transcription

NfKb-p65/p50 (complex) up-regulates M1_polarization (phenotype) (indirect).
  Evidence (PMID 30060484; Homo sapiens): The bacterial endotoxin LPS is a known agonist of TLR2 that activates the expression of proinflammatory cytokines and the phosphorylation of MAPKs and NFκB [49]. In addition, the activation of the MAPK and NFκB signaling cascades drive inflammation and macrophage polarization.

IL4 (Interleukin-4) up-regulates the activity of IL4R by binding.
  Evidence (PMID 18852293; Homo sapiens, macrophage): IL-4 signals through the type I (IL-4Ralpha/common gamma-chain [gammac]) and the type II (IL-4Ralpha/-13Ralpha1) IL-4 receptors, whereas IL-13 utilizes only the type II receptor.

IL4 up-regulates IL4R by binding.
  Evidence (PMID 10219247; in vitro): Nterleukin-4 (il-4) is a principal regulatory cytokine during an immune response and a crucial determinant for allergy and asthma. Il-4 binds with high affinity and specificity to the ectodomain of the il-4 receptor alpha chain (il4-bp).
  Evidence (PMID 12704343; Homo sapiens): IL-4R Is a 140-kd protein that binds il-4 with high affinity

STAT3 (Signal transducer and activator of transcription 3) up-regulates M2_polarization (phenotype) (indirect).
  Evidence (PMID 10347215; Homo sapiens): The data presented this far show that the JAK-STAT signaling pathway and specifically Stat3 and Jak1 are required for induction of IL-10-dependent anti-inflammatory and developmental responses in macrophages.

STAT3 up-regulates IL10 by transcriptional regulation (indirect).
  Evidence (PMID 28713870; Homo sapiens): These data argue that, in TH2 cells, STAT3 is required for T cell IL-10 production, which in turn reinforces its own expression
  Evidence (PMID 22378047; Homo sapiens): IL-10 activates STAT3-mediated expression of genes (Il10, Tgfb1, Mrc1) associated with an M2-like phenotype

STAT6 (Signal transducer and activator of transcription 6) down-regulates the activity of NfKb-p65/p50 (complex) by binding.
  Evidence (PMID 10982806; Homo sapiens, macrophage): STAT6 mediates suppression of STAT1 and NF-kB-dependent transcription by distinct mechanisms. Both processes are dependent upon the STAT6 transactivation domain and may involve sequestration of necessary but different transcriptional coactivator proteins. These two suppressive mechanisms are controlled differentially by the nature of the STAT6 DNA-binding site

STAT6 down-regulates the activity of PPARG (indirect).
  Evidence (PMID 24948596; Mus musculus): IL-4 was shown to inhibit lipid accumulation in adipose tissue by a mechanism that includes activation of Stat6, which suppresses PPARα transcriptional activity

STAT6 increases the expression of SOCS1 by transcriptional regulation.
  Evidence (PMID 17093501; Homo sapiens): We found that IL-4, like IFN-gamma, induces rapid de novo expression of SOCS-1 in primary macrophages. Induction of SOCS-1 gene expression by IL-4 is STAT6-dependent.

STAT6 increases the expression of KDM6B by transcriptional regulation (indirect).
  Evidence (PMID 19567879; Homo sapiens): We demonstrate that IL-4dependent Jmjd3 expression is mediated by STAT6, a major transcription factor of IL-4mediated signaling. After IL-4 stimulation, activated STAT6 is increased and binds to consensus sites at the Jmjd3 promoter.

STAT6 up-regulates M2_polarization (phenotype) (indirect).
  Evidence (PMID 22025054; Homo sapiens): IL-4R signals through a JAKSTAT6 pathway, and many of the genes associated with mouse M2 macrophages are regulated by STAT6, including arginase 1 (Arg1), macrophage mannose receptor 1 (Mrc1; also known as Cd206), resistin-like-? (Retnla; also known as Fizz1) and chitinase 3-like 3 (Chi3l3; also known as Ym1).

STAT6 increases the expression of PPARG by transcriptional regulation (indirect).
  Evidence (PMID 20508200; Homo sapiens, macrophage): Phosphorylated STAT6 dimerizes and translocates to the nucleus where it induces the expression of its target genes, including markers (Arg1, Chi3l3, Mrc1, Mgl1, and Retnla) and regulators (Pparalpha, Ppargamma and PGC-1?) of alternative activation.

RIPK1 (Receptor-interacting serine/threonine-protein kinase 1) up-regulates the activity of RIPK1 by phosphorylation at Ser161 (IADLGLAsFKMWSKL), Ser20 (KSSDFLEsAELDSGG), Ser14 (LNVIKMKsSDFLESA), Ser15 (NVIKMKSsDFLESAE), Ser166 (LASFKMWsKLNNEEH).
  Evidence (PMID 18408713; in vitro): These data suggest that Ser14/15, Ser20, Ser161 and Ser166 represent autophosphorylation sites in vitro, detected in the RIP1 kinase assay (Fig. 1)

RIPK1 up-regulates the activity of IKK-complex (complex) by binding.
  Evidence (PMID 10795740; Mus musculus, fibroblast): We found that TNF-R1-mediated IKK activation requires both RIP and TRAF2 proteins. Although TRAF2 or RIP can be independently recruited to the TNF-R1 complex, neither one of them alone is capable of transducing the TNF signal that leads to IKK activation

RIPK1 up-regulates the activity of MAP3K1 by phosphorylation at Ser970 (HSQCLNSsPLSHHSQ).
  Evidence (PMID 11369754; Homo sapiens): These findings strongly suggest that rip phosphorylates mekk1 at ser-957 and ser-994.

RIPK1 up-regulates MAP3K1 by phosphorylation.
  Evidence (PMID 11369754; Homo sapiens): These findings strongly suggest that rip phosphorylates mekk1 at ser-957 and ser-994.

IFNGR2/INFGR1 (complex: IFNGR1, IFNGR2) up-regulates the activity of JAK2 by binding.
  Evidence (PMID 23898330; Homo sapiens, macrophage): In the classical model of IFNgamma signaling, dimeric IFNgamma cross-links the IFNGR1 receptor subunit that results in allosteric changes in receptor cytoplasmic domain. This results in movement of JAK2 from receptor subunit IFNGR2 to IFNGR1. The JAKs autophosphorylate and then phosphorylate IFNGR1 cytoplasmic domain. This results in binding, phosphorylation, and dimer formation of STAT1_. The dimeric STAT1_ dissociates from receptor and undergoes nuclear translocation via an intrinsic NLS for specific gene activation

M1_polarization (phenotype) up-regulates IFNG (indirect).
  Evidence (PMID 32454942; Homo sapiens, macrophage): Macrophages and microglia show a high plasticity and have been arbitrarily classified into "M1" (proinflammatory) and "M2" (prorepair, anti-inflammatory) phenotypes depending on their activation state, although it is now widely accepted that this classification is hugely oversimplified, particularly for microglia, and only partially reflects the real situation. According to the M1/M2 model, M1 polarized cells are characterized by the release of proinflammatory mediators, such as TNF, IL-1β, and IFNγ

KDM6B (Lysine-specific demethylase 6B) down-regulates M1_polarization (phenotype) (indirect).
  Evidence (PMID 22378047; Homo sapiens): IL-4-induced c-Myc activity controls a subset of M2-associated genes. IL-4 also induces the M2-polarizing JMJD3-IRF4 axis to inhibit IRF5-mediated M1 polarization.

KDM6B up-regulates M2_polarization (phenotype) (indirect).
  Evidence (PMID 22378047; Homo sapiens): IL-4-induced c-Myc activity controls a subset of M2-associated genes. IL-4 also induces the M2-polarizing JMJD3-IRF4 axis to inhibit IRF5-mediated M1 polarization.

KDM6B increases the expression of IRF4 by transcriptional regulation.
  Evidence (PMID 22025054; Homo sapiens, macrophage): JMJD3 seems to function by controlling expression of the transcription factor IRF4, which in turn is required for M2 polarization of macrophages in vitro and in vivo. Although this pathway is strongly supported by genetic.

SOCS1 (Suppressor of cytokine signaling 1) destabilizes JAK2 by ubiquitination.
  Evidence (PMID 14522994; Homo sapiens): Shp-2 regulates socs-1-mediated janus kinase-2 ubiquitination/degradation downstream of the prolactin receptor

SOCS1 down-regulates IFNG (indirect).
  Evidence (PMID 21628332; Homo sapiens): SOCS1 inhibits macrophage responses to IFN-g, and SOCS1-deficient mice develop symptoms of severe systemic autoimmune and inflammatory disease.

IFNG (Interferon gamma) down-regulates the activity of NfKb-p65/p50 (complex) (indirect).
  Evidence (PMID 23667107; Mus musculus): Early inhibition of IL-1β expression by IFN-γ is mediated by impaired binding of NF-κB to the IL-1β promoter but is independent of nitric oxide.

IFNG up-regulates the activity of IFNGR2/INFGR1 (complex) by binding.
  Evidence (PMID 23898330; Homo sapiens, macrophage): In the classical model of IFNgamma signaling, dimeric IFNgamma cross-links the IFNGR1 receptor subunit that results in allosteric changes in receptor cytoplasmic domain. This results in movement of JAK2 from receptor subunit IFNGR2 to IFNGR1. The JAKs autophosphorylate and then phosphorylate IFNGR1 cytoplasmic domain. This results in binding, phosphorylation, and dimer formation of STAT1_. The dimeric STAT1_ dissociates from receptor and undergoes nuclear translocation via an intrinsic NLS for specific gene activation

IFNG increases the expression of SOCS1 by transcriptional regulation (indirect).
  Evidence (PMID 19482358; Homo sapiens): IFN-_ induces socs1 gene expression through an inducible factor

IL10 (Interleukin-10) up-regulates IL10RA by binding.
  Evidence (PMID 10347215; Homo sapiens, macrophage, B-lymphocyte): Functionally active il-10 receptors are composed of two distinct subunits. The il-10 receptor ? Chain is a 110-kda polypeptide that plays the dominant role in mediating high affinity ligand binding and signal transduction. The il-10 receptor ? Subunit (also known as crf2_4) is predicted to be a 40-kda polypeptide that is largely required only for signaling

IL10 up-regulates the activity of IL10RA by binding.
  Evidence (PMID 26260587; Homo sapiens, macrophage): IL10 is a classic anti-inflammatory cytokine and its molecular signalling pathway has been well characterized in macrophages and T lymphocytes. Secreted IL10 cytokine binds to the IL10 receptor 1 (IL10R1) on membrane surfaces, and IL10R1 dimerizes with IL10R2 to exert its downstream effects.

PPARG (Peroxisome proliferator-activated receptor gamma) represses the expression of NfKb-p65/p50 (complex) (indirect).
  Evidence (PMID 17681149; Homo sapiens, macrophage): Transcriptional repression of inflammatory response genes occurs by negative interference of PPARg with the nuclear factor kB (NF-kB), signal transducer and activator of transcription (STAT), and activating protein 1 (AP-1) signaling pathways

PPARG down-regulates STAT3 (indirect).
  Evidence (PMID 17681149; Homo sapiens, macrophage): Transcriptional repression of inflammatory response genes occurs by negative interference of PPARg with the nuclear factor kB (NF-kB), signal transducer and activator of transcription (STAT), and activating protein 1 (AP-1) signaling pathways

PPARG increases the expression of IL10 by transcriptional regulation (indirect).
  Evidence (PMID 20553736): Pigment epithelium-derived factor induces interleukin-10 expression in human macrophages by induction of PPAR gamma.

PPARG up-regulates M2_polarization (phenotype) (indirect).
  Evidence (PMID 17681149; Homo sapiens): This mechanism is mainly operative in native monocytes that, in the presence of an appropriate M2 stimulus such as IL-4, can be primed by PPARg ligands to an enhanced M2 phenotype.

MAP3K1 (Mitogen-activated protein kinase kinase kinase 1) up-regulates the activity of STAT3 by phosphorylation at Ser727 (NTIDLPMsPRTLDSL).
  Evidence (PMID 17563747; Homo sapiens): Phosphorylation of s727 induces pin1 binding which increases transcription. Pin1 binding increases stat3 interaction with p300 and dna.

MAP3K1 up-regulates the activity of MAP2K4 by phosphorylation at Thr261 (LVDSIAKtRDAGCRP).
  Evidence (PMID 9712898; Homo sapiens): The gck-ctd-mekk1 interaction is sufficiently stable to support mekk1 s phosphorylation of its substrate, sek1
  Evidence (PMID 9712898; Homo sapiens): The gck-ctd-mekk1 interaction is sufficiently stable to support mekk1 s phosphorylation of its substrate, SEK1

IKK-complex (complex: IKBKB, CHUK, IKBKG) up-regulates NfKb-p65/p50 (complex) by phosphorylation.
  Evidence (PMID 15489227; Homo sapiens): Chromatographic fractionation of cell extracts allowed the identification of two distinct enzymatic activities phosphorylating ser-536. Peak 1 represents an unknown kinase, whereas peak 2 contained ikkalpha, ikkbeta, ikkepsilon, and tbk1. collectively, our results provide evidence for at least five kinases that converge on ser-536 of p65 and a novel function for this phosphorylation site in the recruitment of components of the basal transcriptional machinery to the interleukin-8 promoter.
  Evidence (PMID 19609947; Homo sapiens, HEK-293 cell): Our data suggest that the stimulation of nfkb by akt is dependent on the phosphorylation of p65 at s534, mediated by ikk (ikb kinase) alfa and beta.

IKK-complex (complex) down-regulates IKK-complex (complex) by phosphorylation.
  Evidence (PMID 10195894; Homo sapiens): Once activated, ikkbeta autophosphorylated at a carboxyl-terminal serine cluster. Such phosphorylation decreased ikk activity and may prevent prolonged activation of the inflammatory response

M2_polarization (phenotype) up-regulates IL4 (indirect).
  Evidence (PMID 32454942; Homo sapiens, macrophage): Macrophages and microglia show a high plasticity and have been arbitrarily classified into "M1" (proinflammatory) and "M2" (prorepair, anti-inflammatory) phenotypes depending on their activation state, although it is now widely accepted that this classification is hugely oversimplified, particularly for microglia, and only partially reflects the real situation. M2 polarized cells express a variety of anti-inflammatory mediators, such as IL-4, IL-10, and transforming growth factor-β (TGF-β), and contribute to immunoregulation

M2_polarization (phenotype) increases the expression of IL10 (indirect).
  Evidence (PMID 22933625): P38 activation contributes to the macrophage phenotype switch in injured muscle, which could elevate production of IL-10 (63), creating positive feedback for the phenotype switch

M2_polarization (phenotype) up-regulates IL10 (indirect).
  Evidence (PMID 32454942; Homo sapiens, macrophage): Macrophages and microglia show a high plasticity and have been arbitrarily classified into "M1" (proinflammatory) and "M2" (prorepair, anti-inflammatory) phenotypes depending on their activation state, although it is now widely accepted that this classification is hugely oversimplified, particularly for microglia, and only partially reflects the real situation. M2 polarized cells express a variety of anti-inflammatory mediators, such as IL-4, IL-10, and transforming growth factor-β (TGF-β), and contribute to immunoregulation

MAP2K4 (Dual specificity mitogen-activated protein kinase kinase 4) up-regulates the activity of MAP2K4 by phosphorylation at Thr261 (LVDSIAKtRDAGCRP), Ser257 (ISGQLVDsIAKTRDA).
  Evidence (PMID 9162092; in vitro): Ser221 and, to a lesser extent, Thr225 in MKK4 as necessary sites for basal and MEKK-induced autophosphorylation and activation of MKK4.

MAP2K4 up-regulates the activity of MAPK8 by phosphorylation at Tyr185 (TSFMMTPyVVTRYYR), Thr183 (AGTSFMMtPYVVTRY).
  Evidence (PMID 11062067; in vitro): Stress-activated protein kinase 1 (SAPK1), also called c-Jun N-terminal kinase (JNK), becomes activated in vivo in response to pro-inflammatory cytokines or cellular stresses. Its full activation requires the phosphorylation of a threonine and a tyrosine residue in a Thr-Pro-Tyr motif, which can be catalysed by the protein kinases mitogen-activated protein kinase kinase (MKK)4 and MKK7. Here we report that MKK4 shows a striking preference for the tyrosine residue (Tyr-185), and MKK7 a striking preference for the threonine residue (Thr-183) in three SAPK1/JNK1 isoforms tested (JNK1 alpha 1, JNK2 alpha 2 and JNK3 alpha 1).
  Evidence (PMID 9724739; Homo sapiens, HEK-293 cell): MKK4/7, in turn, phosphorylates JNK on residues 183 and 185 (17 –20). Activated JNK phosphorylates its substrates, c-Jun, ATF2, ELK1, and p53

IL10RA (Interleukin-10 receptor subunit alpha) up-regulates the activity of JAK2 by phosphorylation.
  Evidence (PMID 26260587; Homo sapiens, macrophage): IL10R2 recruits cytoplasmic protein Jak1 followed by phosphorylation of tyrosine at position 705 in the STAT3 (705Y-STAT3) molecule. Phosphorylated STAT3 forms a homodimer, which is then translocated to the nucleus to facilitate transcriptional regulation of target genes.

IRF4 (Interferon regulatory factor 4) down-regulates M1_polarization (phenotype) (indirect).
  Evidence (PMID 22378047; Homo sapiens): IL-4-induced c-Myc activity controls a subset of M2-associated genes. IL-4 also induces the M2-polarizing JMJD3-IRF4 axis to inhibit IRF5-mediated M1 polarization.

IRF4 increases the expression of IL4 by transcriptional regulation (indirect).
  Evidence (PMID 11956291; Homo sapiens, T-lymphocyte): IRF4 synergizes with NFATc2 and the IL-4-inducing transcription factor, c-maf, to augment IL-4 promoter activity as well as to elicit significant levels of endogenous IL-4 production

IRF4 up-regulates M2_polarization (phenotype) (indirect).
  Evidence (PMID 22378047; Homo sapiens): IL-4-induced c-Myc activity controls a subset of M2-associated genes. IL-4 also induces the M2-polarizing JMJD3-IRF4 axis to inhibit IRF5-mediated M1 polarization.
  Evidence (PMID 20729857; Homo sapiens): We found Irf4 to be one of the direct targets of Jmjd3-mediated demethylation. Finally, we found that Irf4 is a transcription factor crucial for the induction of M2 macrophage responses.

MAPK8 (Mitogen-activated protein kinase 8) up-regulates the activity of STAT3 by phosphorylation at Ser727 (NTIDLPMsPRTLDSL).
  Evidence (PMID 23255093; Homo sapiens, BEAS-2B cell): Transfection of the cells with sirna specific for jnk1 revealed that jnk silencing reduced serine727 phosphorylation of stat3,

MAPK8 down-regulates STAT6 by phosphorylation at Ser707 (IPPYQGLsPEESVNV).
  Evidence (PMID 21123173; Homo sapiens): Deactivation of stat6 through serine 707 phosphorylation by jnk.

MAPK8 down-regulates the activity of PPARG by phosphorylation at Ser112 (AIKVEPAsPPYYSEK).
  Evidence (PMID 9030579; Homo sapiens): The a/b domain of human ppargamma1 was phosphorylated in vivo, and this was abolished either by mutation of serine 84 to alanine (s84a) or coexpression of a phosphoprotein phosphatase. In vitro, this domain was phosphorylated by erk2 and jnk, and this was markedly reduced in the s84a mutant. Thus, phosphorylation of a mitogen-activated protein kinase site in the a/b region of ppargamma inhibits both ligand-independent and ligand-dependent transactivation functions.

Genes: CHUK, IFNG, IFNGR1, IFNGR2, IKBKB, IKBKG, IL10, IL10RA, IL13, IL4, IL4R, IRF4, JAK2, KDM6B, MAP2K4, MAP3K1, MAPK8, NFKB1, PPARG, RELA, RIPK1, SOCS1, STAT3, STAT6, TICAM1, TICAM2, TLR4